Fusobacterium affects chemotherapy drugs
Intestinal Flora in Chemotherapy Resistance of Biliary Pancreatic Cancer. Liuhui Bai, et al. Biology (Basel). 2023 Aug;12(8). PMC10452461, F3

Fusobacterium affects chemotherapy drugs. Co-culture with Fusobacterium nucleatum can enhance the vitality of cancer cells, reduce cell apoptosis, antagonize 5-FU, and enhance chemotherapy resistance and cancer cell proliferation. This is related to the overactivation of the Wnt/β-catenin signaling pathway, which upregulates the ABC transporters (MRP1 and P-gp). LRP: lipoprotein receptor-related protein. By Figdraw, www.figdraw.com (accessed on 4 March 2023)

Text mining of the figure suggests these Homo sapiens genes: WNT1, WNT2, WNT2B, WNT3, WNT3A, WNT4, WNT6, WNT7A, WNT7B, WNT8A, WNT8B, WNT9A, WNT9B, WNT10A, WNT10B, WNT11, WNT16, WNT5A, WNT5B, RPSA, LRP1, PTPRA, MVP, CTNNB1, CDH1, FZR1, NFKB1, ATP8A2, ABCB6
